hsa-miR-218-2-3p
Homo sapiens, miRTarBase

Content: experimentally tested microRNA to target interactions; genes are those of the organism named

Repressed targets with strong evidence (3):
- CDC27 (cell division cycle 27): Immunohistochemistry, Luciferase reporter assay, qRT-PCR, Western blot; PMID 27974673
- ROBO1 (roundabout guidance receptor 1): Luciferase reporter assay, qRT-PCR, Western blot; PMID 26610476
- SLIT3 (slit guidance ligand 3): Immunohistochemistry, Luciferase reporter assay, qRT-PCR, Western blot; PMID 23720784

Weak evidence from HITS-CLIP, PMID 19536157 (4):
- SOBP (sine oculis binding protein homolog)
- ABCF2 (ATP binding cassette subfamily F member 2)
- TSPAN1 (tetraspanin 1)
- FAM20B (FAM20B glycosaminoglycan xylosylkinase)

Weak evidence from HITS-CLIP, PMID 21572407 (1):
KHDC4

Weak evidence from HITS-CLIP, PMID 23313552 (6):
OLA1, PLAGL2, TMEM248, TPGS2, ZNF208, ZNF83

Weak evidence from HITS-CLIP, PMID 23706177 (1):
- GSTO2 (glutathione S-transferase omega 2)

Weak evidence from HITS-CLIP, PMID 23824327 (5):
HOOK1, XRCC5, RAB3IP, UBE4B, ZDHHC22

Weak evidence from HITS-CLIP, PMID 27418678 (2):
ACSM2A, ZFP69B

Weak evidence from PAR-CLIP, PMID 20371350 (15):
LHX6, MOCS3, PEDS1, PEDS1-UBE2V1, PPP2CA, RNF11, SESN3, SETD5, UBE2V1, ZNF117, ZNF195, ZNF268, ZNF415, ZNF655, ZNF846

Weak evidence from PAR-CLIP, PMID 21572407 (7):
TMEM81, ARID5B, YOD1, MORC3, FOXA1, FRS2, PIGW

Weak evidence from PAR-CLIP, PMID 22012620 (1):
- WSB2 (WD repeat and SOCS box containing 2)

Weak evidence from PAR-CLIP, PMID 22100165 (2):
STAMBP, ZC4H2

Weak evidence from PAR-CLIP, PMID 23446348 (9):
- DCTN4 (dynactin subunit 4)
- KCNJ6 (potassium inwardly rectifying channel subfamily J member 6)
- TOR1B (torsin family 1 member B)
- SON (SON DNA and RNA binding protein)
- RPL41 (ribosomal protein L41)
- PPIL1 (peptidylprolyl isomerase like 1)
- KLHL36 (kelch like family member 36)
- ZNF512B (zinc finger protein 512B)
- STRN (striatin)

Weak evidence from PAR-CLIP, PMID 23592263 (9):
ELL2 KLF3 NACC1 POLR3E PTP4A1 RABEPK STAU1 TET3 USP6NL

Weak evidence from PAR-CLIP, PMID 24398324 (1):
GNG12

Weak evidence from PAR-CLIP, PMID 26701625 (2):
MOB3A TMEM263

Weak evidence from PAR-CLIP, PMID 27292025 (3):
- H2BC12 (H2B clustered histone 12)
- FOXK2 (forkhead box K2)
- E2F5 (E2F transcription factor 5)
